A drug

Properties:
Formula: C5H4N2O4
Exact mass: 156.0171
Mol weight: 156.0963

Efficacy:
Antiprotozoal

Class:
Antiparasitic
DG01554  5-Nitrofuran antiprotozoal

This drug is Nifuroxime (INN).
KEGG drug D02515

Classification:
Drug groups > Antiparasitic > DG01554  5-Nitrofuran antiprotozoal

Comment:
5-Nitrofuran derivative

Cross-references:
CAS: 6236-05-1
PubChem: 17396689
LigandBox: D02515
NIKKAJI: J3.086D
